A diverse range of signaling pathways that can lead to persistent PKC activation to support cell migration
Different Raf Protein Kinases Mediate Different Signaling Pathways to Stimulate E3 Ligase RFFL Gene Expression in Cell Migration Regulation . Xiaoqing Gan, et al. J Biol Chem. 2013 Nov 22;288(47):33978-33984. PMC3837137, F6

Schematic of a diverse range of signaling pathways that can lead to persistent PKC activation to support cell migration. Three Raf proteins activated through three different mechanisms can activate RFFL transcription via an ERK-MYC pathway, which leads to persistent mTORC2-mediated PKC HM phosphorylation and activation. Persistent PKC activation is important for sustaining the migration of fibroblasts and tumor cells. BRAF*, activated BRAF; ub, ubiquitin.

Text mining of the figure suggests these Homo sapiens genes: LPA, EGF, ARAF, BRAF, PRR5L, RFFL, MYC
